Phospholipid metabolism in Janthinobacterium sp. (strain Marseille) (Minibacterium massiliensis)

Class: Lipid metabolism

Member: Phosphate acyltransferase, gene plsX (mma_1355), UniProt A6SXP8, EC 2.3.1.274
  a fatty acyl-[ACP] + phosphate = an acyl phosphate + holo-[ACP] [RHEA:42292]
  Location: Cytoplasm
  Function: Catalyzes the reversible formation of acyl-phosphate (acyl-PO(4)) from acyl-[acyl-carrier-protein] (acyl-ACP). This enzyme utilizes acyl-ACP as fatty acyl donor, but not acyl-CoA.
  Evidence for the pathway: by sequence model
Member: Glycerol-3-phosphate acyltransferase, gene plsY (mma_0477), UniProt A6SV70, EC 2.3.1.275
  an acyl phosphate + sn-glycerol 3-phosphate = a 1-acyl-sn-glycero-3-phosphate + phosphate [RHEA:34075]
  Location: Cell inner membrane; Multi-pass membrane protein
  Function: Catalyzes the transfer of an acyl group from acyl-phosphate (acyl-PO(4)) to glycerol-3-phosphate (G3P) to form lysophosphatidic acid (LPA). This enzyme utilizes acyl-phosphate as fatty acyl donor, but not acyl-CoA or acyl-ACP.
  Evidence for the pathway: by sequence model
